Pathway: retinol metabolism
Organism: Oryctolagus cuniculus (Rabbit)

Class: Cofactor metabolism

Member: Aldehyde dehydrogenase 1A1, gene ALDH1A1, UniProt Q8MI17, EC 1.2.1.19, 1.2.1.28, 1.2.1.3, 1.2.1.36
  an aldehyde + NAD(+) + H2O => a carboxylate + NADH + 2 H(+) [RHEA:16185] PMID:12941160
  all-trans-retinal + NAD(+) + H2O => all-trans-retinoate + NADH + 2 H(+) [RHEA:42080]
  9-cis-retinal + NAD(+) + H2O => 9-cis-retinoate + NADH + 2 H(+) [RHEA:42084]
  11-cis-retinal + NAD(+) + H2O => 11-cis-retinoate + NADH + 2 H(+) [RHEA:47132]
  13-cis-retinal + NAD(+) + H2O => 13-cis-retinoate + NADH + 2 H(+) [RHEA:67332]
  (E)-4-hydroxynon-2-enal + NAD(+) + H2O => (E)-4-hydroxynon-2-enoate + NADH + 2 H(+) [RHEA:67248] PMID:12941160
  malonaldehyde + NAD(+) + H2O => 3-oxopropanoate + NADH + 2 H(+) [RHEA:67252] PMID:12941160
  hexanal + NAD(+) + H2O => hexanoate + NADH + 2 H(+) [RHEA:67276] PMID:12941160
  propanal + NAD(+) + H2O => propanoate + NADH + 2 H(+) [RHEA:67256] PMID:12941160
  3-deoxyglucosone + NAD(+) + H2O => 2-dehydro-3-deoxy-D-gluconate + NADH + 2 H(+) [RHEA:67244]
  acetaldehyde + NAD(+) + H2O => acetate + NADH + 2 H(+) [RHEA:25294]
  benzaldehyde + NAD(+) + H2O => benzoate + NADH + 2 H(+) [RHEA:11840]
  4-aminobutanal + NAD(+) + H2O => 4-aminobutanoate + NADH + 2 H(+) [RHEA:19105]
  D-glyceraldehyde + NAD(+) + H2O => (R)-glycerate + NADH + 2 H(+) [RHEA:30783]
  acrolein + NAD(+) + H2O => acrylate + NADH + 2 H(+) [RHEA:69084]
  butanal + NAD(+) + H2O => butanoate + NADH + 2 H(+) [RHEA:69088]
  pentanal + NAD(+) + H2O => pentanoate + NADH + 2 H(+) [RHEA:69092]
  heptanal + NAD(+) + H2O => heptanoate + NADH + 2 H(+) [RHEA:44108]
  octanal + NAD(+) + H2O => octanoate + NADH + 2 H(+) [RHEA:44100]
  nonanal + NAD(+) + H2O => nonanoate + NADH + 2 H(+) [RHEA:69759]
  decanal + NAD(+) + H2O => decanoate + NADH + 2 H(+) [RHEA:44104]
  undecanal + NAD(+) + H2O => undecanoate + NADH + 2 H(+) [RHEA:88099]
  dodecanoate + NADH + 2 H(+) => dodecanal + NAD(+) + H2O [RHEA:44168]
  tridecanal + NAD(+) + H2O => tridecanoate + NADH + 2 H(+) [RHEA:88103]
  (Z)-hept-4-enal + NAD(+) + H2O => (Z)-hept-4-enoate + NADH + 2 H(+) [RHEA:88111]
  (E)-non-2-enal + NAD(+) + H2O => (E)-non-2-enoate + NADH + 2 H(+) [RHEA:69767]
  (E)-cinnamaldehyde + NAD(+) + H2O => (E)-cinnamate + NADH + 2 H(+) [RHEA:88115]
  3-phenylpropanal + NAD(+) + H2O => 3-phenylpropanoate + NADH + 2 H(+) [RHEA:88119]
  Location: Cytoplasm, cytosol. Cell projection, axon
  Evidence for the pathway: by similarity
Member: Cytochrome P450 1A1, gene CYP1A1, UniProt P05176, EC 1.14.14.1, 4.2.1.152
  an alcohol + oxidized [NADPH--hemoprotein reductase] + H2O + H(+) => an organic molecule + reduced [NADPH--hemoprotein reductase] + O2 [RHEA:17149]
  estrone + reduced [NADPH--hemoprotein reductase] + O2 => 2-hydroxyestrone + oxidized [NADPH--hemoprotein reductase] + H2O + H(+) [RHEA:47208]
  estrone + reduced [NADPH--hemoprotein reductase] + O2 => 4-hydroxyestrone + oxidized [NADPH--hemoprotein reductase] + H2O + H(+) [RHEA:47292]
  estrone + reduced [NADPH--hemoprotein reductase] + O2 => 6alpha-hydroxyestrone + oxidized [NADPH--hemoprotein reductase] + H2O + H(+) [RHEA:47308]
  estrone + reduced [NADPH--hemoprotein reductase] + O2 => 15alpha-hydroxyestrone + oxidized [NADPH--hemoprotein reductase] + H2O + H(+) [RHEA:47312]
  estrone + reduced [NADPH--hemoprotein reductase] + O2 => 16alpha-hydroxyestrone + oxidized [NADPH--hemoprotein reductase] + H2O + H(+) [RHEA:47204]
  17beta-estradiol + reduced [NADPH--hemoprotein reductase] + O2 => 2-hydroxy-17beta-estradiol + oxidized [NADPH--hemoprotein reductase] + H2O + H(+) [RHEA:47212]
  17beta-estradiol + reduced [NADPH--hemoprotein reductase] + O2 => 4-hydroxy-17beta-estradiol + oxidized [NADPH--hemoprotein reductase] + H2O + H(+) [RHEA:47280]
  17beta-estradiol + reduced [NADPH--hemoprotein reductase] + O2 => 6alpha-hydroxy-17beta-estradiol + oxidized [NADPH--hemoprotein reductase] + H2O + H(+) [RHEA:47284]
  17beta-estradiol + reduced [NADPH--hemoprotein reductase] + O2 => 7alpha-hydroxy-17beta-estradiol + oxidized [NADPH--hemoprotein reductase] + H2O + H(+) [RHEA:47288]
  17beta-estradiol + reduced [NADPH--hemoprotein reductase] + O2 => 15alpha-hydroxy-17beta-estradiol + oxidized [NADPH--hemoprotein reductase] + H2O + H(+) [RHEA:47276]
  (5Z,8Z,11Z)-eicosatrienoate + reduced [NADPH--hemoprotein reductase] + O2 => 19-hydroxy-(5Z,8Z,11Z)-eicosatrienoate + oxidized [NADPH--hemoprotein reductase] + H2O + H(+) [RHEA:50076]
  (5Z,8Z,11Z,14Z)-eicosatetraenoate + reduced [NADPH--hemoprotein reductase] + O2 => 16-hydroxy-(5Z,8Z,11Z,14Z)-eicosatetraenoate + oxidized [NADPH--hemoprotein reductase] + H2O + H(+) [RHEA:49972]
  (5Z,8Z,11Z,14Z)-eicosatetraenoate + reduced [NADPH--hemoprotein reductase] + O2 => 17-hydroxy-(5Z,8Z,11Z,14Z)-eicosatetraenoate + oxidized [NADPH--hemoprotein reductase] + H2O + H(+) [RHEA:49968]
  (5Z,8Z,11Z,14Z)-eicosatetraenoate + reduced [NADPH--hemoprotein reductase] + O2 => 18-hydroxy-(5Z,8Z,11Z,14Z)-eicosatetraenoate + oxidized [NADPH--hemoprotein reductase] + H2O + H(+) [RHEA:39811]
  (5Z,8Z,11Z,14Z)-eicosatetraenoate + reduced [NADPH--hemoprotein reductase] + O2 => 19-hydroxy-(5Z,8Z,11Z,14Z)-eicosatetraenoate + oxidized [NADPH--hemoprotein reductase] + H2O + H(+) [RHEA:39759]
  (5Z,8Z,11Z,14Z,17Z)-eicosapentaenoate + reduced [NADPH--hemoprotein reductase] + O2 => 19-hydroxy-(5Z,8Z,11Z,14Z,17Z)-eicosapentaenoate + oxidized [NADPH--hemoprotein reductase] + H2O + H(+) [RHEA:39787]
  (5Z,8Z,11Z,14Z)-eicosatetraenoate + reduced [NADPH--hemoprotein reductase] + O2 => (8R,9S)-epoxy-(5Z,11Z,14Z)-eicosatrienoate + oxidized [NADPH--hemoprotein reductase] + H2O + H(+) [RHEA:49884]
  (5Z,8Z,11Z,14Z)-eicosatetraenoate + reduced [NADPH--hemoprotein reductase] + O2 => (11R,12S)-epoxy-(5Z,8Z,14Z)-eicosatrienoate + oxidized [NADPH--hemoprotein reductase] + H2O + H(+) [RHEA:49880]
  (5Z,8Z,11Z,14Z)-eicosatetraenoate + reduced [NADPH--hemoprotein reductase] + O2 => (14S,15R)-epoxy-(5Z,8Z,11Z)-eicosatrienoate + oxidized [NADPH--hemoprotein reductase] + H2O + H(+) [RHEA:49856]
  (5Z,8Z,11Z,14Z)-eicosatetraenoate + reduced [NADPH--hemoprotein reductase] + O2 => (14R,15S)-epoxy-(5Z,8Z,11Z)-eicosatrienoate + oxidized [NADPH--hemoprotein reductase] + H2O + H(+) [RHEA:49860]
  (5Z,8Z,11Z,14Z,17Z)-eicosapentaenoate + reduced [NADPH--hemoprotein reductase] + O2 => (17R,18S)-epoxy-(5Z,8Z,11Z,14Z)-eicosatetraenoate + oxidized [NADPH--hemoprotein reductase] + H2O + H(+) [RHEA:39779]
  (4Z,7Z,10Z,13Z,16Z,19Z)-docosahexaenoate + reduced [NADPH--hemoprotein reductase] + O2 => (19S,20R)-epoxy-(4Z,7Z,10Z,13Z,16Z)-docosapentaenoate + oxidized [NADPH--hemoprotein reductase] + H2O + H(+) [RHEA:52124]
  (4Z,7Z,10Z,13Z,16Z,19Z)-docosahexaenoate + reduced [NADPH--hemoprotein reductase] + O2 => (19R,20S)-epoxy-(4Z,7Z,10Z,13Z,16Z)-docosapentaenoate + oxidized [NADPH--hemoprotein reductase] + H2O + H(+) [RHEA:52120]
  all-trans-retinol + reduced [NADPH--hemoprotein reductase] + O2 => all-trans-retinal + oxidized [NADPH--hemoprotein reductase] + 2 H2O + H(+) [RHEA:42092]
  all-trans-retinal + reduced [NADPH--hemoprotein reductase] + O2 => all-trans-retinoate + oxidized [NADPH--hemoprotein reductase] + H2O + 2 H(+) [RHEA:42088]
  (13S)-hydroperoxy-(9Z,11E)-octadecadienoate => 13-oxo-(9Z,11E)-octadecadienoate + H2O [RHEA:48716]
  (12S)-hydroperoxy-(5Z,8Z,10E,14Z)-eicosatetraenoate => 12-oxo-(5Z,8Z,10E,14Z)-eicosatetraenoate + H2O [RHEA:37947]
  (15S)-hydroperoxy-(5Z,8Z,11Z,13E)-eicosatetraenoate => 15-oxo-(5Z,8Z,11Z,13E)-eicosatetraenoate + H2O [RHEA:48636]
  (5S)-hydroperoxy-(6E,8Z,11Z,14Z)-eicosatetraenoate => 5-oxo-(6E,8Z,11Z,14Z)-eicosatetraenoate + H2O [RHEA:48632]
  Cofactors: heme
  Location: Endoplasmic reticulum membrane; Peripheral membrane protein. Mitochondrion inner membrane; Peripheral membrane protein. Microsome membrane; Peripheral membrane protein. Cytoplasm
  Function: A cytochrome P450 monooxygenase involved in the metabolism of various endogenous substrates, including fatty acids, steroid hormones and vitamins. Mechanistically, uses molecular oxygen inserting one oxygen atom into a substrate, and reducing the second into a water molecule, with two electrons provided by NADPH via cytochrome P450 reductase (CPR; NADPH-ferrihemoprotein reductase). Catalyzes the hydroxylation of carbon-hydrogen bonds. Exhibits high catalytic activity for the formation of hydroxyestrogens from estrone (E1) and 17beta-estradiol (E2), namely 2-hydroxy E1 and E2, as well as D-ring hydroxylated E1 and E2 at the C15alpha and C16alpha positions. Displays different regioselectivities for polyunsaturated fatty acids (PUFA) hydroxylation. Catalyzes the epoxidation of double bonds of certain PUFA. Converts arachidonic acid toward epoxyeicosatrienoic acid (EET) regioisomers, 8,9-, 11,12-, and 14,15-EET, that function as lipid mediators in the vascular system. Displays an absolute stereoselectivity in the epoxidation of eicosapentaenoic acid (EPA) producing the 17(R),18(S) enantiomer. May play an important role in all-trans retinoic acid biosynthesis in extrahepatic tissues. Catalyzes two successive oxidative transformation of all-trans retinol to all-trans retinal and then to the active form all-trans retinoic acid. May also participate in eicosanoids metabolism by converting hydroperoxide species into oxo metabolites (lipoxygenase-like reaction, NADPH-independent).
  Evidence for the pathway: by similarity
Member: Cytochrome P450 1A2, gene CYP1A2, UniProt P00187, EC 1.14.14.1, 4.2.1.152
  an organic molecule + reduced [NADPH--hemoprotein reductase] + O2 => an alcohol + oxidized [NADPH--hemoprotein reductase] + H2O + H(+) [RHEA:17149]
  17beta-estradiol + reduced [NADPH--hemoprotein reductase] + O2 => 2-hydroxy-17beta-estradiol + oxidized [NADPH--hemoprotein reductase] + H2O + H(+) [RHEA:47212]
  17beta-estradiol + reduced [NADPH--hemoprotein reductase] + O2 => 4-hydroxy-17beta-estradiol + oxidized [NADPH--hemoprotein reductase] + H2O + H(+) [RHEA:47280]
  estrone + reduced [NADPH--hemoprotein reductase] + O2 => 2-hydroxyestrone + oxidized [NADPH--hemoprotein reductase] + H2O + H(+) [RHEA:47208]
  estrone + reduced [NADPH--hemoprotein reductase] + O2 => 4-hydroxyestrone + oxidized [NADPH--hemoprotein reductase] + H2O + H(+) [RHEA:47292]
  cholesterol + reduced [NADPH--hemoprotein reductase] + O2 => 25-hydroxycholesterol + oxidized [NADPH--hemoprotein reductase] + H2O + H(+) [RHEA:50256]
  all-trans-retinol + reduced [NADPH--hemoprotein reductase] + O2 => all-trans-retinal + oxidized [NADPH--hemoprotein reductase] + 2 H2O + H(+) [RHEA:42092]
  all-trans-retinal + reduced [NADPH--hemoprotein reductase] + O2 => all-trans-retinoate + oxidized [NADPH--hemoprotein reductase] + H2O + 2 H(+) [RHEA:42088]
  (5Z,8Z,11Z,14Z)-eicosatetraenoate + reduced [NADPH--hemoprotein reductase] + O2 => (14R,15S)-epoxy-(5Z,8Z,11Z)-eicosatrienoate + oxidized [NADPH--hemoprotein reductase] + H2O + H(+) [RHEA:49860]
  (5Z,8Z,11Z,14Z)-eicosatetraenoate + reduced [NADPH--hemoprotein reductase] + O2 => (14S,15R)-epoxy-(5Z,8Z,11Z)-eicosatrienoate + oxidized [NADPH--hemoprotein reductase] + H2O + H(+) [RHEA:49856]
  (5Z,8Z,11Z,14Z,17Z)-eicosapentaenoate + reduced [NADPH--hemoprotein reductase] + O2 => (17R,18S)-epoxy-(5Z,8Z,11Z,14Z)-eicosatetraenoate + oxidized [NADPH--hemoprotein reductase] + H2O + H(+) [RHEA:39779]
  (4Z,7Z,10Z,13Z,16Z,19Z)-docosahexaenoate + reduced [NADPH--hemoprotein reductase] + O2 => (19R,20S)-epoxy-(4Z,7Z,10Z,13Z,16Z)-docosapentaenoate + oxidized [NADPH--hemoprotein reductase] + H2O + H(+) [RHEA:52120]
  (5S)-hydroperoxy-(6E,8Z,11Z,14Z)-eicosatetraenoate => 5-oxo-(6E,8Z,11Z,14Z)-eicosatetraenoate + H2O [RHEA:48632]
  (12S)-hydroperoxy-(5Z,8Z,10E,14Z)-eicosatetraenoate => 12-oxo-(5Z,8Z,10E,14Z)-eicosatetraenoate + H2O [RHEA:37947]
  (15S)-hydroperoxy-(5Z,8Z,11Z,13E)-eicosatetraenoate => 15-oxo-(5Z,8Z,11Z,13E)-eicosatetraenoate + H2O [RHEA:48636]
  (13S)-hydroperoxy-(9Z,11E)-octadecadienoate => 13-oxo-(9Z,11E)-octadecadienoate + H2O [RHEA:48716]
  (5Z,8Z,11Z,14Z)-eicosatetraenoate + reduced [NADPH--hemoprotein reductase] + O2 => 13-hydroxy-(5Z,8Z,11Z,14Z)-eicosatetraenoate + oxidized [NADPH--hemoprotein reductase] + H2O + H(+) [RHEA:52292]
  (5Z,8Z,11Z,14Z)-eicosatetraenoate + reduced [NADPH--hemoprotein reductase] + O2 => 19-hydroxy-(5Z,8Z,11Z,14Z)-eicosatetraenoate + oxidized [NADPH--hemoprotein reductase] + H2O + H(+) [RHEA:39759]
  (9Z,12Z)-octadecadienoate + reduced [NADPH--hemoprotein reductase] + O2 => 11-hydroxy-(9Z,12Z)-octadecadienoate + oxidized [NADPH--hemoprotein reductase] + H2O + H(+) [RHEA:52284]
  Cofactors: heme
  Location: Endoplasmic reticulum membrane; Peripheral membrane protein. Microsome membrane; Peripheral membrane protein
  Function: A cytochrome P450 monooxygenase involved in the metabolism of various endogenous substrates, including fatty acids, steroid hormones and vitamins. Mechanistically, uses molecular oxygen inserting one oxygen atom into a substrate, and reducing the second into a water molecule, with two electrons provided by NADPH via cytochrome P450 reductase (NADPH--hemoprotein reductase). Catalyzes the hydroxylation of carbon-hydrogen bonds. Exhibits high catalytic activity for the formation of hydroxyestrogens from estrone (E1) and 17beta-estradiol (E2), namely 2-hydroxy E1 and E2. Metabolizes cholesterol toward 25-hydroxycholesterol, a physiological regulator of cellular cholesterol homeostasis. May act as a major enzyme for all-trans retinoic acid biosynthesis in the liver. Catalyzes two successive oxidative transformation of all-trans retinol to all-trans retinal and then to the active form all-trans retinoic acid. Primarily catalyzes stereoselective epoxidation of the last double bond of polyunsaturated fatty acids (PUFA), displaying a strong preference for the (R,S) stereoisomer. Catalyzes bisallylic hydroxylation and omega-1 hydroxylation of PUFA. May also participate in eicosanoids metabolism by converting hydroperoxide species into oxo metabolites (lipoxygenase-like reaction, NADPH-independent). Plays a role in the oxidative metabolism of xenobiotics. Catalyzes the N-hydroxylation of heterocyclic amines and the O-deethylation of phenacetin. Metabolizes caffeine via N3-demethylation.
  Evidence for the pathway: by similarity
